S100A4 (Homo sapiens): relations recorded in Comparative Toxicogenomics Database
This database curates links between chemicals and genes. Its gene-to-gene pairs are inferred by rule, often only because both genes are linked to the same chemical, so the cited papers may not show a direct effect.

S100A4 changes the state of MAPK1; MAPK3; MAPK8; MAPK9; PTK2B; RELA.
S100A4 controls expression of MMP13.
S100A4 has its expression controlled by AGT; MACC1; NOG [PMID 27188386]; PPARA [PMID 19710929].
S100A4 has its state changed by ABCB1 [PMID 15112361, 21924240]; ATOX1 [PMID 21924240, 32278528]; ATP7A [PMID 11350187, 14985339, 15467011, 15923132, 21336677, 21924240 and 5 more]; ATP7B [PMID 16549536, 21924240, 24368744, 24522273, 32278528]; BCL2 [PMID 15449323, 21924240]; CLDN3 [PMID 21924240, 23053666]; CLDN4 [PMID 21924240, 23053666]; MTHFR [PMID 21924240, 24583748]; SCO1 [PMID 21563821, 21924240]; SCO2 [PMID 21563821, 21924240, 23345593]; SELENBP1 [PMID 21924240, 23720494]; SLC22A1 [PMID 21924240, 24947867]; SLC23A1 [PMID 20519558, 21924240]; SLC23A2 [PMID 21924240]; SLC31A1 [PMID 21924240, 25594011, 32278528]; SLC31A2 [PMID 21924240, 24522273]; SLCO1A2 [PMID 21924240, 24947867]; SLCO1B1 [PMID 21924240, 24947867]; SLCO1B3 [PMID 21924240, 24947867]; SLCO2A1 [PMID 21924240, 24947867]; SLCO2B1 [PMID 21924240, 24947867]; SLCO5A1 [PMID 21924240, 24947867]; SMIM1 [PMID 21924240, 23720494].
S100A4 is affected by (-)-demecolcine [PMID 23649840]; 17beta-estradiol [PMID 19484750, 19619570, 23019147, 31614463]; 2,3,7,8-tetrachlorodibenzodioxine [PMID 11007951, 15034205, 15652763, 19619570, 29673856, 33387578]; 2-(2-amino-3-methoxyphenyl)chromen-4-one [PMID 16948116]; 4,4'-sulfonyldiphenol [PMID 25912373, 34186270]; 5-aza-2'-deoxycytidine [PMID 17579622, 19194470, 23300844]; 5-fluorouracil [PMID 15352031]; ATP [PMID 29733962]; Arsenic Trioxide [PMID 30093655]; Copper [PMID 21924240]; Dithiothreitol [PMID 21924240]; L-ascorbic acid [PMID 21924240]; Malonoben [PMID 16948116]; Miglitol [PMID 20667563]; N,N,N',N'-tetrakis(2-pyridylmethyl)ethylenediamine [PMID 19013360]; N-methyl-4-phenylpyridinium [PMID 24810058]; N-nitrosodiethylamine [PMID 21527772]; Pachymic acid [PMID 28578904]; Resveratrol [PMID 26934322]; SB 203580 [PMID 16948116]; Silver [PMID 26014281]; Vincristine [PMID 23649840]; acetylsalicylic acid [PMID 14976132, 20457246]; all-trans-retinoic acid [PMID 15498508, 21934132, 24977338, 30093655, 33167477]; anthelminthic drug [PMID 21685359].
S100A4 is affected by anthra[1,9-cd]pyrazol-6(2H)-one [PMID 16948116]; antimycin A [PMID 33512557]; aristolochic acid A [PMID 33212167]; atrazine [PMID 22378314, 24211529]; azoxystrobin [PMID 33512557]; benzo[a]pyrene [PMID 22228805, 27901495, 32234424]; benzo[a]pyrene diol epoxide I [PMID 20382639]; beta-naphthoflavone [PMID 32151702]; bilirubin IXalpha [PMID 20196124]; bis(2-chloroethyl) sulfide [PMID 25102026]; bis(2-ethylhexyl) phthalate [PMID 31163220]; bisphenol A [PMID 25181051, 25912373, 30816183, 30903817, 32528016]; bisphenol F [PMID 34186270]; calcitriol [PMID 26485663]; capsaicin [PMID 21310942]; cisplatin [PMID 21151649, 23300844, 27594783]; cobalt dichloride [PMID 17553155, 19376846]; copper(II) sulfate [PMID 19549813]; cycloheximide [PMID 11007951]; cyclosporin A [PMID 25562108, 27989131]; cytarabine [PMID 21198554]; deoxynivalenol [PMID 31863870, 35307453]; dexamethasone [PMID 25047013]; diuron [PMID 21551480, 35967413]; dorsomorphin [PMID 27188386].
S100A4 is affected by doxorubicin [PMID 29803840]; endosulfan [PMID 22677888]; entinostat [PMID 26272509, 27188386]; ethanol [PMID 15963989]; ethylenediaminetetraacetic acid [PMID 21924240]; ethylparaben [PMID 37690743]; fenpyroximate [PMID 33512557]; folic acid [PMID 16361273]; fonofos [PMID 22847954]; formaldehyde [PMID 23649840]; geldanamycin [PMID 26705709]; glycidyl methacrylate [PMID 36641056]; hydrogen peroxide [PMID 21179406]; ingenol mebutate [PMID 35724704]; iohexol [PMID 29705293]; iopamidol [PMID 29705293]; isotretinoin [PMID 20436886]; ivermectin [PMID 32959892]; ketamine [PMID 20080153, 28331066]; losartan [PMID 28578904]; methyl methanesulfonate [PMID 23649840]; methylmercury chloride [PMID 23179753, 28001369]; niclosamide [PMID 21685359, 29733962, 36008464]; oxaliplatin [PMID 16510598]; paclitaxel [PMID 19682730].
S100A4 is affected by panobinostat [PMID 26272509, 27188386]; paracetamol [PMID 29067470, 33387578]; parathion [PMID 22847954]; pentetic acid [PMID 21924240]; phenytoin [PMID 14741686]; phorbol 13-acetate 12-myristate [PMID 24211529]; picoxystrobin [PMID 33512557]; pirinixic acid [PMID 19710929]; polycyclic arene [PMID 30753342]; pyrimidifen [PMID 33512557]; quercetin [PMID 21924240]; ribonucleotide; sodium arsenite [PMID 35750204]; sodium tungstate [PMID 26164860]; sulforaphane [PMID 31838189]; sunitinib [PMID 31533062]; tamibarotene [PMID 15498508, 17229644]; tebufenpyrad [PMID 33512557]; temozolomide [PMID 31758290]; terbufos [PMID 22847954]; tert-butyl hydroperoxide [PMID 15336504]; thapsigargin [PMID 22378314]; trichostatin A [PMID 24935251]; tunicamycin [PMID 22378314]; valproic acid [PMID 23179753, 24935251, 25192806, 25979313, 26272509, 27188386 and 2 more].
S100A4 is affected by vorinostat [PMID 27188386]; xanthohumol [PMID 23503627].